CCKAR (cholecystokinin A receptor)
Signalling relations curated in SPIKE. Organism: Homo sapiens.

- Member of: Rhodopsin-beta (family)
- Interacts with: PPP1R9B [PMID 17464283]